TAP2: pathway-derived functional interactions
Reactome functional interaction network. Organism: Homo sapiens.

TAP2 is functionally linked, without direction, to [same complex, shared input] B2M, CALR, HLA-A, HLA-B, HLA-C, HLA-E, HLA-F, HLA-G, HLA-H, PDIA3, SEC22B, STX4, TAPBP.
TAP2 is functionally linked, without direction, to [same complex] TAP1.